Mitophagy - yeast in Sungouiella intermedia
Subsystem of sintGEM, a genome-scale metabolic model of Sungouiella intermedia. It holds 16 reactions and 1 gene.

1. PI 4-P 5-kinase (1-16:0, 2-16:1), nucleus, EC 2.7.1.68
   ATP + 1-phosphatidyl-1D-myo-inositol 4-phosphate (1-16:0, 2-16:1) -> ADP + H+ + 1-phosphatidyl-1D-myo-inositol 4,5-bisphosphate (1-16:0, 2-16:1)  (nucleus)
   Genes: YDR208W [Seq_2209]
   Evidence: PMID 22345606

2. PI 4-P 5-kinase (1-16:1, 2-16:1), nucleus, EC 2.7.1.68
   ATP + 1-phosphatidyl-1D-myo-inositol 4-phosphate (1-16:1, 2-16:1) -> ADP + H+ + 1-phosphatidyl-1D-myo-inositol 4,5-bisphosphate (1-16:1, 2-16:1)  (nucleus)
   Genes: YDR208W [Seq_2209]
   Evidence: PMID 22345606

3. PI 4-P 5-kinase (1-18:0, 2-16:1), nucleus, EC 2.7.1.68
   ATP + 1-phosphatidyl-1D-myo-inositol 4-phosphate (1-18:0, 2-16:1) -> ADP + H+ + 1-phosphatidyl-1D-myo-inositol 4,5-bisphosphate (1-18:0, 2-16:1)  (nucleus)
   Genes: YDR208W [Seq_2209]
   Evidence: PMID 22345606

4. PI 4-P 5-kinase (1-18:1, 2-16:1), nucleus, EC 2.7.1.68
   ATP + 1-phosphatidyl-1D-myo-inositol 4-phosphate (1-18:1, 2-16:1) -> ADP + H+ + 1-phosphatidyl-1D-myo-inositol 4,5-bisphosphate (1-18:1, 2-16:1)  (nucleus)
   Genes: YDR208W [Seq_2209]
   Evidence: PMID 22345606

5. PI 4-P 5-kinase (1-16:0, 2-18:1), nucleus, EC 2.7.1.68
   ATP + 1-phosphatidyl-1D-myo-inositol 4-phosphate (1-16:0, 2-18:1) -> ADP + H+ + 1-phosphatidyl-1D-myo-inositol 4,5-bisphosphate (1-16:0, 2-18:1)  (nucleus)
   Genes: YDR208W [Seq_2209]
   Evidence: PMID 22345606

6. PI 4-P 5-kinase (1-16:1, 2-18:1), nucleus, EC 2.7.1.68
   ATP + 1-phosphatidyl-1D-myo-inositol 4-phosphate (1-16:1, 2-18:1) -> ADP + H+ + 1-phosphatidyl-1D-myo-inositol 4,5-bisphosphate (1-16:1, 2-18:1)  (nucleus)
   Genes: YDR208W [Seq_2209]
   Evidence: PMID 22345606

7. PI 4-P 5-kinase (1-18:0, 2-18:1), nucleus, EC 2.7.1.68
   ATP + 1-phosphatidyl-1D-myo-inositol 4-phosphate (1-18:0, 2-18:1) -> ADP + H+ + 1-phosphatidyl-1D-myo-inositol 4,5-bisphosphate (1-18:0, 2-18:1)  (nucleus)
   Genes: YDR208W [Seq_2209]
   Evidence: PMID 22345606

8. PI 4-P 5-kinase (1-18:1, 2-18:1), nucleus, EC 2.7.1.68
   ATP + 1-phosphatidyl-1D-myo-inositol 4-phosphate (1-18:1, 2-18:1) -> ADP + H+ + 1-phosphatidyl-1D-myo-inositol 4,5-bisphosphate (1-18:1, 2-18:1)  (nucleus)
   Genes: YDR208W [Seq_2209]
   Evidence: PMID 22345606

9. PI 4-P 5-kinase (1-16:0, 2-16:1), cell envelope, EC 2.7.1.68
   ATP + 1-phosphatidyl-1D-myo-inositol 4-phosphate (1-16:0, 2-16:1) -> H+ + ADP + 1-phosphatidyl-1D-myo-inositol 4,5-bisphosphate (1-16:0, 2-16:1)  (cell envelope)
   Genes: YDR208W [Seq_2209]
   Evidence: PMID 22345606

10. PI 4-P 5-kinase (1-16:1, 2-16:1), cell envelope, EC 2.7.1.68
   ATP + 1-phosphatidyl-1D-myo-inositol 4-phosphate (1-16:1, 2-16:1) -> H+ + ADP + 1-phosphatidyl-1D-myo-inositol 4,5-bisphosphate (1-16:1, 2-16:1)  (cell envelope)
   Genes: YDR208W [Seq_2209]
   Evidence: PMID 22345606

11. PI 4-P 5-kinase (1-18:0, 2-16:1), cell envelope, EC 2.7.1.68
   ATP + 1-phosphatidyl-1D-myo-inositol 4-phosphate (1-18:0, 2-16:1) -> H+ + ADP + 1-phosphatidyl-1D-myo-inositol 4,5-bisphosphate (1-18:0, 2-16:1)  (cell envelope)
   Genes: YDR208W [Seq_2209]
   Evidence: PMID 22345606

12. PI 4-P 5-kinase (1-18:1, 2-16:1), cell envelope, EC 2.7.1.68
   ATP + 1-phosphatidyl-1D-myo-inositol 4-phosphate (1-18:1, 2-16:1) -> H+ + ADP + 1-phosphatidyl-1D-myo-inositol 4,5-bisphosphate (1-18:1, 2-16:1)  (cell envelope)
   Genes: YDR208W [Seq_2209]
   Evidence: PMID 22345606

13. PI 4-P 5-kinase (1-16:0, 2-18:1), cell envelope, EC 2.7.1.68
   ATP + 1-phosphatidyl-1D-myo-inositol 4-phosphate (1-16:0, 2-18:1) -> H+ + ADP + 1-phosphatidyl-1D-myo-inositol 4,5-bisphosphate (1-16:0, 2-18:1)  (cell envelope)
   Genes: YDR208W [Seq_2209]
   Evidence: PMID 22345606

14. PI 4-P 5-kinase (1-16:1, 2-18:1), cell envelope, EC 2.7.1.68
   ATP + 1-phosphatidyl-1D-myo-inositol 4-phosphate (1-16:1, 2-18:1) -> H+ + ADP + 1-phosphatidyl-1D-myo-inositol 4,5-bisphosphate (1-16:1, 2-18:1)  (cell envelope)
   Genes: YDR208W [Seq_2209]
   Evidence: PMID 22345606

15. PI 4-P 5-kinase (1-18:0, 2-18:1), cell envelope, EC 2.7.1.68
   ATP + 1-phosphatidyl-1D-myo-inositol 4-phosphate (1-18:0, 2-18:1) -> H+ + ADP + 1-phosphatidyl-1D-myo-inositol 4,5-bisphosphate (1-18:0, 2-18:1)  (cell envelope)
   Genes: YDR208W [Seq_2209]
   Evidence: PMID 22345606

16. PI 4-P 5-kinase (1-18:1, 2-18:1), cell envelope, EC 2.7.1.68
   ATP + 1-phosphatidyl-1D-myo-inositol 4-phosphate (1-18:1, 2-18:1) -> H+ + ADP + 1-phosphatidyl-1D-myo-inositol 4,5-bisphosphate (1-18:1, 2-18:1)  (cell envelope)
   Genes: YDR208W [Seq_2209]
   Evidence: PMID 22345606